# NOTCH
Type: protein family
Organism: Homo sapiens
Identifier: SIGNOR-PF30
Members: NOTCH1, NOTCH2, NOTCH4, NOTCH3

Targets:
- NOTCH (protein family) up-regulates BMPR1A/1B/2 (complex) (indirect). PMID 22298955
- NOTCH (protein family) increases the expression of PAX7 (indirect). PMID 22493066
- NOTCH (protein family) up-regulates Proliferation (phenotype) (indirect). PMID 12361602
- NOTCH (protein family) up-regulates MAML2 by binding. PMID 12386158
- NOTCH (protein family) up-regulates MAML3 by binding. PMID 12370315
- NOTCH (protein family) up-regulates SNW1 by binding. PMID 10713164
- NOTCH (protein family) is a component of RBPJ/NOTCH (complex). PMID 12361602, PMID 7566092, PMID 23729744, PMID 22045613
- NOTCH (protein family) increases the expression of ADAM19 by transcriptional regulation (indirect). PMID 10933396
- NOTCH (protein family) increases the expression of BCL2 by transcriptional regulation (indirect). PMID 16990763
- NOTCH (protein family) increases the expression of CCND1 by transcriptional regulation (indirect). PMID 11486031
- NOTCH (protein family) increases the expression of HES1 by transcriptional regulation (indirect). PMID 32195003
- NOTCH (protein family) increases the expression of HEY1 by transcriptional regulation (indirect). PMID 15207708
- NOTCH (protein family) increases the expression of HEY2 by transcriptional regulation (indirect). PMID 12548545
- NOTCH (protein family) increases the expression of HEYL by transcriptional regulation (indirect). PMID 11044625
- NOTCH (protein family) increases the expression of IL7R by transcriptional regulation (indirect). PMID 22577461
- NOTCH (protein family) increases the expression of JAG1 by transcriptional regulation (indirect). PMID 20953350
- NOTCH (protein family) increases the expression of LFNG by transcriptional regulation (indirect). PMID 22298955
- NOTCH (protein family) increases the expression of PIN1 by transcriptional regulation (indirect). PMID 19151708